Hierarchy: USP Drug Classification (part 1 of 5)
KEGG BRITE hierarchy br08302

Analgesics
Nonsteroidal Anti-inflammatory Drugs
  Celecoxib
    D00567 Celecoxib (JP19/USP/INN)
  Diclofenac [DG:DG00441]
    D07816 Diclofenac (USAN/INN)
    D00903 Diclofenac potassium (USP)
    D00904 Diclofenac sodium (JP19/USP)
    D07818 Diclofenac epolamine
  Diclofenac Sodium/ Misoprostol
    D11091 Diclofenac sodium and misoprostol
  Diflunisal
    D00130 Diflunisal (JAN/USP/INN)
  Esomeprazole Magnesium/ Naproxen
    D11576 Naproxen and esomeprazole magnesium
  Etodolac
    D00315 Etodolac (JP19/USP/INN)
  Famotidine/ Ibuprofen
    D11575 Ibuprofen and famotidine
  Fenoprofen [DG:DG00754]
    D00968 Fenoprofen calcium (JAN/USP)
  Flurbiprofen [DG:DG00755]
    D00330 Flurbiprofen (JP19/USP/INN)
    D02290 Flurbiprofen sodium (USP)
    D01475 Flurbiprofen axetil (JAN)
  Hyaluronate [DG:DG00380]
    D08043 Hyaluronic acid (BAN)
    D03354 Hyaluronate sodium (USAN)
  Ibuprofen [DG:DG00245]
    D00126 Ibuprofen (JP19/USP/INN)
    D06606 Ibuprofen lysine (USAN)
    D01122 Ibuprofen piconol (JP19/USAN)
  Indomethacin [DG:DG00241]
    D00141 Indomethacin (USP)
    D02110 Indomethacin sodium (USP)
    D01565 Indometacin farnesil (JAN)
  Ketoprofen [DG:DG00753]
    D00132 Ketoprofen (JP19/USP/INN)
  Ketorolac [DG:DG00751]
    D00813 Ketorolac tromethamine (USP)
  Meclofenamate [DG:DG00758]
    D00169 Meclofenamate sodium (USP)
  Mefenamic Acid
    D00151 Mefenamic acid (JP19/USP/INN)
  Meloxicam
    D00969 Meloxicam (JAN/USP/INN)
  Nabumetone
    D00425 Nabumetone (JP19/USP/INN)
  Naproxen [DG:DG00455]
    D00118 Naproxen (JP19/USP/INN)
    D00970 Naproxen sodium (USP)
  Oxaprozin
    D00463 Oxaprozin (JP19/USP/INN)
  Piroxicam [DG:DG00752]
    D00127 Piroxicam (JP19/USP/INN)
  Sulindac
    D00120 Sulindac (JP19/USP/INN)
  Tolmetin [DG:DG00747]
    D00158 Tolmetin sodium (JAN/USP)
Opioid Analgesics, Long-acting
  Buprenorphine [DG:DG00820]
    D07132 Buprenorphine (JAN/INN)
    D00836 Buprenorphine hydrochloride (JP19/USP)
  Fentanyl [DG:DG00791]
    D00320 Fentanyl (JAN/USP/INN)
    D01399 Fentanyl citrate (JP19/USP)
  Hydrocodone [DG:DG01075]
    D03725 Hydrocodone bitartrate (USP)
  Hydromorphone [DG:DG00811]
    D00839 Hydromorphone hydrochloride (JAN/USP)
  Levorphanol [DG:DG01341]
    D00841 Levorphanol tartrate (USP)
  Methadone [DG:DG00999]
    D02102 Methadone hydrochloride (JAN/USP)
  Morphine [DG:DG00810]
    D00842 Morphine sulfate (USP)
    D02271 Morphine hydrochloride hydrate (JP19)
  Oxycodone [DG:DG00813]
    D05312 Oxycodone (USAN/INN)
    D00847 Oxycodone hydrochloride (USP)
    D05462 Oxycodone hydrochloride hydrate (JP19)
  Oxymorphone [DG:DG01343]
    D00844 Oxymorphone hydrochloride (USP)
  Tapentadol [DG:DG00826]
    D10199 Tapentadol hydrochloride (JAN)
  Tramadol [DG:DG00824]
    D01355 Tramadol hydrochloride (JP19/USP)
Opioid Analgesics, Short-acting
  Butorphanol [DG:DG00821]
    D00837 Butorphanol tartrate (JAN/USP)
  Codeine [DG:DG01076]
    D03580 Codeine sulfate (USP)
    D02101 Codeine phosphate (USP)
  Fentanyl [DG:DG00791]
    D00320 Fentanyl (JAN/USP/INN)
    D01399 Fentanyl citrate (JP19/USP)
  Hydromorphone [DG:DG00811]
    D00839 Hydromorphone hydrochloride (JAN/USP)
  Meperidine [DG:DG00816]
    D01383 Meperidine hydrochloride (USP)
  Morphine [DG:DG00810]
    D00842 Morphine sulfate (USP)
    D02271 Morphine hydrochloride hydrate (JP19)
  Nalbuphine [DG:DG00822]
    D00843 Nalbuphine hydrochloride (USAN)
  Oliceridine
    D11214 Oliceridine (USAN/INN)
  Oxycodone [DG:DG00813]
    D00847 Oxycodone hydrochloride (USP)
    D05462 Oxycodone hydrochloride hydrate (JP19)
  Oxymorphone [DG:DG01343]
    D00844 Oxymorphone hydrochloride (USP)
  Tapentadol [DG:DG00826]
    D10199 Tapentadol hydrochloride (JAN)
  Tramadol [DG:DG00824]
    D01355 Tramadol hydrochloride (JP19/USP)
Analgesics Combinations/ Other
  Suzetrigine
    D12860 Suzetrigine (USAN/INN)
  Acetaminophen/ Butalbital
    D11561 Butalbital and acetaminophen
  Acetaminophen/ Butalbital/ Caffeine
    D11850 Butalbital, acetaminophen and caffeine
  Acetaminophen/ Butalbital/ Caffeine/ Codeine Phosphate
    D11851 Butalbital, acetaminophen, caffeine and codeine phosphate
  Aspirin/ Butalbital/ Caffeine
    D11859 Butalbital, aspirin and caffeine
  Acetaminophen/ Benzhydrocodone Hydrochloride
    D11628 Benzhydrocodone and acetaminophen
  Acetaminophen/ Caffeine/ Dihydrocodeine Bitartrate
    D12295 Acetaminophen, caffeine and dihydrocodeine bitartrate
  Acetaminophen/ Codeine Phosphate
    D02146 Acetaminophen and codeine phosphate
  Acetaminophen/ Hydrocodone Bitartrate
    D00846 Hydrocodone bitartrate and acetaminophen
  Acetaminophen/ Oxycodone Hydrochloride
    D02153 Acetaminophen and oxycodone hydrochloride
  Acetaminophen/ Tramadol Hydrochloride
    D09999 Tramadol hydrochloride and acetaminophen
  Aspirin/ Oxycodone Hydrochloride
    D11176 Oxycodone hydrochloride and aspirin
  Celecoxib/ Tramadol hydrochloride
    D12491 Celecoxib and tramadol hydrochloride
  Hydrocodone Bitartrate/ Ibuprofen
    D02152 Hydrocodone bitartrate and ibuprofen
  Ibuprofen/ Oxycodone Hydrochloride
    D11573 Oxycodone and ibuprofen
  Naloxone Hydrochloride/ Pentazocine Hydrochloride
    D12492 Naloxone hydrochloride and pentazocine hydrochloride

Anesthetics
Local Anesthetics
  Bupivacaine/ Meloxicam
    D12270 Bupivacaine and meloxicam
  Bupivacaine [DG:DG00801]
    D01450 Bupivacaine hydrochloride (USP)
    D07552 Bupivacaine (USAN/INN)
  Epinephrine/ Lidocaine
    D04052 Epinephrine and lidocaine hydrochloride
    D04813 Lidocaine hydrochloride and epinephrine bitartrate
  Lidocaine [DG:DG00196]
    D00358 Lidocaine (JP19/USP/INN)
    D02086 Lidocaine hydrochloride (JAN/USP)
    D08127 Lidocaine hydrochloride monohydrate
  Lidocaine/ Prilocaine
    D02740 Lidocaine and prilocaine
  Lidocaine/ Tetracaine
    D11553 Lidocaine and tetracaine

Anti-Addiction/Substance Abuse Treatment Agents
Alcohol Deterrents/Anti-craving
  Acamprosate [DG:DG00996]
    D02780 Acamprosate calcium (JAN/USAN)
  Disulfiram
    D00131 Disulfiram (JP19/USP/INN)
  Naltrexone [DG:DG00997]
    D05113 Naltrexone (USAN/INN)
    D02095 Naltrexone hydrochloride (USP)
Opioid Dependence
  Buprenorphine [DG:DG00820]
    D07132 Buprenorphine (JAN/INN)
    D00836 Buprenorphine hydrochloride (JP19/USP)
  Buprenorphine/ Naloxone Hydrochloride
    D10250 Buprenorphine and naloxone
  Lofexidine [DG:DG01001]
    D04765 Lofexidine hydrochloride (USAN)
  Naltrexone [DG:DG00997]
    D05113 Naltrexone (USAN/INN)
    D02095 Naltrexone hydrochloride (USP)
Opioid Reversal Agents
  Nalmefene [DG:DG00998]
    D02104 Nalmefene hydrochloride
    D10812 Nalmefene hydrochloride hydrate (JAN)
  Naloxone [DG:DG01155]
    D01340 Naloxone hydrochloride (JP19/USP)
Smoking Cessation Agents
  Bupropion [DG:DG00957]
    D00817 Bupropion hydrochloride (JAN/USP)
  Nicotine [DG:DG00994]
    D03365 Nicotine (USP)
    D05157 Nicotine polacrilex (USP)
  Varenicline [DG:DG00995]
    D06282 Varenicline tartrate (JAN/USAN)

Antibacterials
Aminoglycosides
  Amikacin [DG:DG00403]
    D00865 Amikacin sulfate (JP19/USP)
  Gentamicin [DG:DG00401]
    D01063 Gentamicin sulfate (JP19/USP)
  Neomycin [DG:DG00003]
    D01618 Neomycin sulfate (USP)
  Paromomycin [DG:DG00084]
    D00868 Paromomycin sulfate (JAN/USP)
  Plazomicin [DG:DG01833]
    D10655 Plazomicin sulfate (USAN)
  Streptomycin [DG:DG00082]
    D01350 Streptomycin sulfate (JP19/USP)
  Tobramycin [DG:DG00608]
    D00063 Tobramycin (JP19/USP)
    D02542 Tobramycin sulfate (USP)
Beta-lactam, Cephalosporins
  Cefadroxil [DG:DG00551]
    D02353 Cefadroxil (USP)
  Cefazolin [DG:DG00550]
    D00905 Cefazolin sodium (JP19/USP)
    D02226 Cefazolin sodium hydrate (JP19)
  Cephalexin [DG:DG00548]
    D00906 Cephalexin (USP)
    D00263 Cefalexin (JP19)
  Cefaclor [DG:DG00560]
    D02352 Cefaclor (USP)
    D00256 Cefaclor (JP19)
  Cefotetan [DG:DG00561]
    D02228 Cefotetan disodium (USP)
  Cefoxitin [DG:DG00557]
    D00913 Cefoxitin sodium (JAN/USP)
  Cefprozil [DG:DG00566]
    D00261 Cefprozil (USP)
  Cefuroxime [DG:DG00558]
    D00914 Cefuroxime axetil (JP19/USP/INN)
    D00915 Cefuroxime sodium (JAN/USP)
  Avibactam Sodium/ Ceftazidime
    D10779 Ceftazidime and avibactam
  Cefdinir
    D00917 Cefdinir (JP19/USP/INN)
  Cefixime [DG:DG00577]
    D07640 Cefixime (USP)
  Cefotaxime [DG:DG00570]
    D00919 Cefotaxime sodium (JP19/USP)
  Cefpodoxime [DG:DG00582]
    D00920 Cefpodoxime proxetil (JP19/USP)
  Ceftazidime [DG:DG00571]
    D00921 Ceftazidime (USP)
  Ceftriaxone [DG:DG00573]
    D00924 Ceftriaxone sodium (USP)
  Cefepime/ Enmetazobactam
    D12818 Cefepime hydrochloride and enmetazobactam
  Cefepime [DG:DG00586]
    D01157 Cefepime hydrochloride (USP)
  Ceftolozane Sulfate/ Tazobactam
    D10577 Ceftolozane sulfate and tazobactam sodium
  Cefiderocol [DG:DG02976]
    D11013 Cefiderocol sulfate tosylate (USAN)
  Ceftaroline Fosamil
    D08884 Ceftaroline fosamil (USAN/INN)
  Ceftobiprole [DG:DG01209]
    D08886 Ceftobiprole medocaril sodium (USAN)
Beta-lactam, Penicillins
  Amoxicillin [DG:DG00520]
    D00229 Amoxicillin (USP)
  Amoxicillin/ Clavulanate Potassium
    D06485 Amoxicillin hydrate and potassium clavulanate
  Ampicillin [DG:DG00517]
    D01251 Ampicillin hydrate (JP19)
    D02119 Ampicillin sodium (JP19/USP)
  Ampicillin Sodium/ Sulbactam Sodium
    D02065 Ampicillin sodium and sulbactam sodium (JP19)
  Piperacillin Sodium/ Tazobactam
    D02505 Tazobactam and piperacillin (JP19)
  Penicillin G
    D01053 Penicillin G potassium (USP)
    D02157 Penicillin G benzathine (USP)
    D02461 Penicillin G procaine (USP)
    D05408 Penicillin G sodium (USP)
  Penicillin G Benzathine/ Penicillin G Procaine
    D12297 Penicillin G benzathine and penicillin G procaine
  Penicillin V [DG:DG00535]
    D00497 Penicillin V potassium (USP)
  Dicloxacillin [DG:DG00540]
    D02137 Dicloxacillin sodium (USP)
  Nafcillin [DG:DG00544]
    D00928 Nafcillin sodium (USP)
  Oxacillin [DG:DG00542]
    D00929 Oxacillin sodium (JAN/USP)
Carbapenems
  Cilastatin Sodium/ Imipenem
    D00344 Imipenem and cilastatin sodium (JP19)
  Cilastatin/ Imipenem/ Relebactam
    D11621 Imipenem, cilastatin and relebactam
  Ertapenem [DG:DG00592]
    D04049 Ertapenem sodium (USAN)
  Meropenem [DG:DG00591]
    D02222 Meropenem (USP)
  Meropenem/ Vaborbactam
    D11015 Meropenem and vaborbactam
Macrolides
  Azithromycin [DG:DG00606]
    D02134 Azithromycin hydrate (JP19)
    D06390 Azithromycin (USP)
  Clarithromycin [DG:DG00605]
    D00276 Clarithromycin (JP19/USP/INN)
  Erythromycin [DG:DG00436]
    D00140 Erythromycin (JP19/USP/INN)
    D01361 Erythromycin ethylsuccinate (JP19/USP)
    D02009 Erythromycin lactobionate (JP19/USP)
    D02184 Erythromycin stearate (JP19/USP)
  Fidaxomicin
    D09394 Fidaxomicin (JAN/USAN)
Quinolones
  Ciprofloxacin [DG:DG00617]
    D00186 Ciprofloxacin (JP19/USP/INN)
    D02216 Ciprofloxacin hydrochloride (USP)
  Delafloxacin [DG:DG01215]
    D09331 Delafloxacin meglumine (USAN)
  Gemifloxacin [DG:DG00627]
    D02471 Gemifloxacin mesylate (USAN)
  Levofloxacin [DG:DG00624]
    D00588 Levofloxacin (USP)
  Moxifloxacin [DG:DG00626]
    D00874 Moxifloxacin hydrochloride (JAN/USP)
  Ofloxacin [DG:DG00616]
    D00453 Ofloxacin (JP19/USP/INN)
Sulfonamides
  Sulfacetamide [DG:DG01124]
    D00871 Sulfacetamide sodium (USP)
  Sulfadiazine [DG:DG00599]
    D00587 Sulfadiazine (JAN/USP/INN)
Tetracyclines
  Demeclocycline [DG:DG00396]
    D00290 Demeclocycline hydrochloride (USP)
  Doxycycline [DG:DG00008]
    D00307 Doxycycline (USP)
    D02129 Doxycycline hyclate (USP)
    D03903 Doxycycline calcium (USP)
  Eravacycline [DG:DG01199]
    D10421 Eravacycline dihydrochloride (USAN)
  Minocycline [DG:DG00009]
    D00850 Minocycline hydrochloride (JP19/USP)
  Omadacycline [DG:DG01198]
    D09940 Omadacycline tosylate (USAN)
  Sarecycline [DG:DG01848]
    D10667 Sarecycline hydrochloride (USAN)
  Tetracycline [DG:DG00005]
    D02122 Tetracycline hydrochloride (JP19/USP)
Antibacterials, Other
  Sulfamethoxazole/ Trimethoprim
    D00285 Co-Trimoxazole (BAN)
  Trimethoprim [DG:DG00595]
    D00145 Trimethoprim (JAN/USP/INN)
  Dalbavancin [DG:DG03372]
    D13218 Dalbavancin hydrochloride
  Oritavancin [DG:DG00632]
    D05271 Oritavancin diphosphate (USAN)
  Telavancin
    D06057 Telavancin hydrochloride (USAN)
  Vancomycin [DG:DG00086]
    D00926 Vancomycin hydrochloride (JP19/USP)
  Tigecycline
    D01079 Tigecycline (JAN/USP)
  Clindamycin [DG:DG00435]
    D01073 Clindamycin phosphate (JP19/USP)
    D01990 Clindamycin palmitate hydrochloride (JAN/USP)
    D02132 Clindamycin hydrochloride (JP19/USP)
  Lincomycin [DG:DG00607]
    D02346 Lincomycin hydrochloride hydrate (JP19/USP)
  Daptomycin
    D01080 Daptomycin (JAN/USAN/INN)
  Aztreonam [DG:DG00589]
    D00240 Aztreonam (JP19/USP/INN)
  Aztreonam/ Avibactam
    D12889 Aztreonam and avibactam
  Nitrofurantoin
    D00439 Nitrofurantoin (JAN/USP/INN)
  Metronidazole [DG:DG00006]
    D00409 Metronidazole (JP19/USP/INN)
  Secnidazole
    D07353 Secnidazole (USAN/INN)
  Tinidazole
    D01426 Tinidazole (JP19/USP/INN)
  Linezolid
    D00947 Linezolid (JAN/USAN/INN)
  Tedizolid [DG:DG01442]
    D09686 Tedizolid phosphate (JAN/USAN)
  Lefamulin [DG:DG03066]
    D11632 Lefamulin acetate (USAN)
  Acetic Acid
    D00010 Acetic acid, glacial (USP)
  Chloramphenicol [DG:DG00399]
    D02185 Chloramphenicol sodium succinate (JP19/USP)
    D00104 Chloramphenicol (JP19/USP/INN)
  Fosfomycin [DG:DG00633]
    D00925 Fosfomycin tromethamine (USP)
    D02187 Fosfomycin calcium hydrate (JP19)
    D02188 Fosfomycin sodium (JP19)
  Gepotidacin [DG:DG01998]
    D10879 Gepotidacin mesylate (USAN)
  Methenamine [DG:DG00635]
    D00855 Methenamine hippurate (JAN/USP)
    D00856 Methenamine mandelate (USP)
    D00393 Methenamine (USP/INN)
  Polymyxin B [DG:DG00083]
    D01066 Polymyxin B sulfate (USP/INN)
  Rifaximin
    D02554 Rifaximin (JAN/USAN/INN)

Anticonvulsants
Calcium Channel Modifying Agents
  Ethosuximide
    D00539 Ethosuximide (JP19/USP/INN)
  Methsuximide
    D00404 Methsuximide (USP)
Gamma-aminobutyric Acid (GABA) Augmenting Agents
  Barbituates
    Phenobarbital [DG:DG00845]
      D00506 Phenobarbital (JP19/USP/INN)
      D00701 Phenobarbital sodium (JAN/USP/INN)
    Primidone
      D00474 Primidone (JP19/USP/INN)
  Benzodiazepines
    Clobazam
      D01253 Clobazam (JAN/USAN/INN)
    Clonazepam
      D00280 Clonazepam (JP19/USP/INN)
    Clorazepate [DG:DG01218]
      D00694 Clorazepate dipotassium (JP19/USP)
    Diazepam
      D00293 Diazepam (JP19/USP/INN)
    Lorazepam
      D00365 Lorazepam (JP19/USP/INN)
  GABA Agents, Other
    Gabapentin [DG:DG01245]
      D00332 Gabapentin (JAN/USP/INN)
    Ganaxolone
      D04300 Ganaxolone (USAN/INN)
    Pregabalin
      D02716 Pregabalin (JP19/USAN/INN)
    Tiagabine [DG:DG00850]
      D02097 Tiagabine hydrochloride (USP)
    Vigabatrin
      D00535 Vigabatrin (JAN/USP/INN)
Sodium Channel Agents
  Carbamazepine
    D00252 Carbamazepine (JP19/USP/INN)
  Eslicarbazepine [DG:DG00848]
    D09612 Eslicarbazepine acetate (USAN)
  Ethotoin
    D00708 Ethotoin (JAN/USP/INN)
  Fosphenytoin [DG:DG00847]
    D02096 Fosphenytoin sodium (USP)
    D07595 Fosphenytoin sodium hydrate (JAN)
  Lacosamide
    D07299 Lacosamide (JAN/USAN/INN)
  Oxcarbazepine
    D00533 Oxcarbazepine (JAN/USP/INN)
  Phenytoin [DG:DG00846]
    D00512 Phenytoin (JP19/USP/INN)
    D02103 Phenytoin sodium (USP)
  Rufinamide
    D05775 Rufinamide (JAN/USP/INN)
  Zonisamide
    D00538 Zonisamide (JP19/USP/INN)
Anticonvulsants, Other
  Cannabidiol
    D10915 Cannabidiol (JAN/USAN/INN)
  Brivaracetam
    D08879 Brivaracetam (JAN/USAN/INN)
  Levetiracetam
    D00709 Levetiracetam (JP19/USP/INN)
  Fenfluramine [DG:DG00103]
    D07945 Fenfluramine (INN)
  Cenobamate
    D11150 Cenobamate (JAN/USAN/INN)
  Divalproex [DG:DG00849]
    D00304 Divalproex sodium (USP)
  Ezogabine
    D09569 Ezogabine (USAN)
  Felbamate
    D00536 Felbamate (USPINN)
  Lamotrigine
    D00354 Lamotrigine (JAN/USP/INN)
  Perampanel [DG:DG01901]
    D10780 Perampanel hydrate (JAN)
  Stiripentol
    D05928 Stiripentol (JAN/USAN/INN)
  Topiramate
    D00537 Topiramate (JAN/USP/INN)
  Valproic Acid [DG:DG00849]
    D00399 Valproic acid (USP)
    D00710 Valproate sodium (USAN)

Antidementia Agents
Cholinesterase Inhibitors
  Benzgalantamine [DG:DG03314]
    D12931 Benzgalantamine gluconate (USAN)
  Donepezil [DG:DG00983]
    D00670 Donepezil hydrochloride (JP19/USP)
  Galantamine [DG:DG00985]
    D02173 Galantamine hydrobromide (JAN/USP)
  Rivastigmine [DG:DG00984]
    D03822 Rivastigmine (JAN/USP/INN)
    D02558 Rivastigmine tartrate
Disease Modifying Agents
  Aducanumab
    D10541 Aducanumab (USAN)
  Donanemab
    D11500 Donanemab (USAN/INN)
  Lecanemab
    D11678 Lecanemab (USAN)
N-methyl-D-aspartate (NMDA) Receptor Antagonist
  Memantine [DG:DG00986]
    D04905 Memantine hydrochloride (JAN/USP)
Antidementia Agents, Other
  Donepezil Hydrochloride/ Memantine Hydrochloride
    D11387 Memantine and donepezil
  Ergoloid Mesylates
    D02268 Ergoloid mesylates (USP)

Antidepressants
Monoamine Oxidase Inhibitors
  Isocarboxazid
    D02580 Isocarboxazid (INN)
  Phenelzine [DG:DG00948]
    D00505 Phenelzine sulfate (USP)
  Selegiline [DG:DG00864]
    D03731 Selegiline (USAN/INN)
  Tranylcypromine [DG:DG00949]
    D00826 Tranylcypromine sulfate (USP)
SSRIs/SNRIs (Selective Serotonin Reuptake Inhibitors/Serotonin and Norepinephrine Reuptake Inhibitors)
  Citalopram [DG:DG00943]
    D00822 Citalopram hydrobromide (USP)
  Desvenlafaxine [DG:DG00963]
    D07793 Desvenlafaxine (INN)
    D02570 Desvenlafaxine succinate (USAN)
  Duloxetine [DG:DG00962]
    D01179 Duloxetine hydrochloride (JAN/USP)
  Escitalopram [DG:DG00947]
    D02567 Escitalopram oxalate (JAN/USP)
  Fluoxetine [DG:DG00942]
    D00823 Fluoxetine hydrochloride (JAN/USP)
  Fluvoxamine [DG:DG00946]
    D00824 Fluvoxamine maleate (JP19/USP)
  Levomilnacipran [DG:DG01387]
    D10133 Levomilnacipran hydrochloride (USAN)
  Nefazodone [DG:DG00953]
    D00819 Nefazodone hydrochloride (USP)
  Paroxetine [DG:DG00944]
    D02260 Paroxetine hydrochloride hemihydrate (USP)
    D05374 Paroxetine hydrochloride (USP)
    D05375 Paroxetine mesylate (USAN)
  Sertraline [DG:DG00945]
    D00825 Sertraline hydrochloride (JAN/USP)
  Trazodone [DG:DG00952]
    D00820 Trazodone hydrochloride (JAN/USP)
  Venlafaxine [DG:DG00959]
    D00821 Venlafaxine hydrochloride (JAN/USP)
  Vilazodone [DG:DG00964]
    D09699 Vilazodone hydrochloride (USAN)
  Vortioxetine [DG:DG00965]
    D10185 Vortioxetine hydrobromide (JAN/USAN)
Tricyclics
  Amitriptyline [DG:DG00934]
    D00809 Amitriptyline hydrochloride (JP19/USP)
  Amoxapine
    D00228 Amoxapine (JP19/USP/INN)
  Clomipramine [DG:DG00929]
    D00811 Clomipramine hydrochloride (JP19/USP)
  Desipramine [DG:DG00927]
    D00812 Desipramine hydrochloride (JAN/USP)
  Doxepin [DG:DG00937]
    D00814 Doxepin hydrochloride (USP)
  Imipramine [DG:DG00928]
    D00815 Imipramine hydrochloride (JP19/USP)
    D08071 Imipramine pamoate (USP)
  Nortriptyline [DG:DG00935]
    D00816 Nortriptyline hydrochloride (JP19/USP/INN)
  Protriptyline [DG:DG00936]
    D00484 Protriptyline hydrochloride (USP)
  Trimipramine [DG:DG00931]
    D02408 Trimipramine maleate (JAN/USP)
Antidepressants, Other
  Amitriptyline hydrochloride/ Chlordiazepoxide
    D10207 Chlordiazepoxide and amitriptyline hydrochloride
  Amitriptyline Hydrochloride/ Perphenazine
    D10294 Perphenazine and amitriptyline hydrochloride
  Aripiprazole [DG:DG00906]
    D01164 Aripiprazole (JP19/USP/INN)
  Bupropion [DG:DG00957]
    D00817 Bupropion hydrochloride (JAN/USP)
    D07938 Bupropion hydrobromide (USAN)
  Dextromethorphan Hydrobromide/ Bupropion Hydrochloride
    D12493 Dextromethorphan hydrobromide and bupropion hydrochloride
  Esketamine [DG:DG01829]
    D10627 Esketamine hydrochloride (JAN/USAN)
  Fluoxetine Hydrochloride/ Olanzapine
    D10206 Olanzapine and fluoxetine hydrochloride
  Maprotiline [DG:DG00941]
    D00818 Maprotiline hydrochloride (JP19/USP)
  Mirtazapine [DG:DG02838]
    D00563 Mirtazapine (JAN/USP/INN)
  Quetiapine [DG:DG00899]
    D00458 Quetiapine fumarate (JP19/USP)

Antiemetics
Emetogenic Therapy Adjuncts
  Rolapitant [DG:DG01868]
    D08988 Rolapitant hydrochloride (USAN)
  Dronabinol
    D00306 Dronabinol (USP/INN)
  Nabilone
    D05099 Nabilone (USAN/INN)
  Dolasetron [DG:DG00063]
    D00725 Dolasetron mesylate (USP)
  Granisetron [DG:DG00061]
    D04370 Granisetron (JAN/USAN/INN)
    D00677 Granisetron hydrochloride (JAN/USP)
  Ondansetron [DG:DG00060]
    D00456 Ondansetron (JAN/USP/INN)
    D00678 Ondansetron hydrochloride hydrate (JAN/USP)
  Palonosetron [DG:DG00064]
    D05343 Palonosetron hydrochloride (JAN/USP)
  Aprepitant [DG:DG00066]
    D02968 Aprepitant (JAN/USP/INN)
    D06597 Fosaprepitant dimeglumine (USAN)
  Fosnetupitant/ Palonosetron
    D10572 Fosnetupitant and palonosetron hydrochloride
  Netupitant/ Palonosetron
    D10572 Fosnetupitant and palonosetron hydrochloride
Antiemetics, Other
  Amisulpride
    D07310 Amisulpride (INN)
  Chlorpromazine [DG:DG00867]
    D00789 Chlorpromazine hydrochloride (JP19/USP)
  Diphenhydramine [DG:DG00390]
    D00669 Diphenhydramine hydrochloride (JP19/USP)
  Doxylamine Succinate/ Pyridoxine Hydrochloride
    D10357 Doxylamine succinate and pyridoxine hydrochloride
  Hydroxyzine [DG:DG00912]
    D00672 Hydroxyzine hydrochloride (JP19/USP)
  Meclizine [DG:DG01106]
    D01317 Meclizine hydrochloride (JAN/USP)
  Metoclopramide [DG:DG00055]
    D05008 Metoclopramide hydrochloride (USP)
    D00726 Metoclopramide (JP19/INN)
    D02213 Metoclopramide hydrochloride (JAN)
  Perphenazine [DG:DG00875]
    D00503 Perphenazine (JP19/USP/INN)
  Prochlorperazine [DG:DG00876]
    D00493 Prochlorperazine (JAN/USP/INN)
    D00479 Prochlorperazine maleate (JP19/USP)
    D02609 Prochlorperazine edisylate (USP)
    D02022 Prochlorperazine mesilate (JAN)
  Promethazine [DG:DG00385]
    D00480 Promethazine hydrochloride (JP19/USP)
  Scopolamine [DG:DG00065]
    D00138 Scopolamine (INN)
  Trimethobenzamide [DG:DG01671]
    D02733 Trimethobenzamide hydrochloride (USP)

Antifungals
Terbinafine [DG:DG00375]
  D02219 Terbinafine hydrochloride (JP19/USP)
Fluconazole [DG:DG00371]
  D00322 Fluconazole (JP19/USP/INN)
  D01429 Fosfluconazole (JAN/INN)
Isavuconazonium [DG:DG01840]
  D10643 Isavuconazonium sulfate (JAN/USAN)
Itraconazole
  D00350 Itraconazole (JP19/USP)
Ketoconazole
  D00351 Ketoconazole (JP19/USP)
Miconazole [DG:DG00004]
  D00416 Miconazole (JP19/USP/INN)
  D00882 Miconazole nitrate (JP19/USP)
Oteseconazole
  D11785 Oteseconazole (USAN/INN)
Posaconazole
  D02555 Posaconazole (JAN/USAN/INN)
Voriconazole
  D00578 Voriconazole (JP19/USP/INN)
Anidulafungin
  D03211 Anidulafungin (USAN)
Caspofungin [DG:DG00636]
  D02501 Caspofungin acetate (JAN/USAN)
Micafungin [DG:DG00637]
  D02465 Micafungin sodium (JAN/USAN)
Amphotericin B
  D00203 Amphotericin B (JP19/USP/INN)
Nystatin
  D00202 Nystatin (JP19/USP/INN)
Flucytosine
  D00323 Flucytosine (JP19/USP/INN)
Griseofulvin
  D00209 Griseofulvin (JAN/USP/INN)
Ibrexafungerp [DG:DG03047]
  D11545 Ibrexafungerp citrate (USAN)

Antigout Agents
Probenecid
  D00475 Probenecid (JP19/USP/INN)
Allopurinol [DG:DG00779]
  D00224 Allopurinol (JP19/USP/INN)
  D07564 Allopurinol sodium
Febuxostat [DG:DG02878]
  D01206 Febuxostat (JP19/USAN/INN)
Allopurinol/ Lesinurad
  D11175 Lesinurad and allopurinol
Colchicine/ Probenecid
  D11574 Probenecid and colchicine
Colchicine
  D00570 Colchicine (JP19/USP)
Pegloticase
  D09316 Pegloticase (USAN/INN)

Antimigraine Agents
Calcitonin Gene-Related Peptide (CGRP) Receptor Antagonist
  Atogepant
    D11313 Atogepant (USAN)
  Eptinezumab
    D11303 Eptinezumab (USAN)
  Erenumab
    D10928 Erenumab (USAN/INN)
  Fremanezumab
    D11055 Fremanezumab (USAN/INN)
  Galcanezumab
    D10936 Galcanezumab (USAN/INN)
  Rimegepant [DG:DG01845]
    D10663 Rimegepant sulfate (USAN)
  Ubrogepant
    D10673 Ubrogepant (USAN/INN)
  Zavegepant [DG:DG03122]
    D11899 Zavegepant hydrochloride (USAN)
Ergot Alkaloids
  Dihydroergotamine [DG:DG00833]
    D02211 Dihydroergotamine mesylate (USP)
  Ergotamine [DG:DG00834]
    D00679 Ergotamine tartrate (JP19/USP)
Serotonin (5-HT) Receptor Agonists
  Almotriptan [DG:DG00839]
    D02825 Almotriptan malate (USP)
  Eletriptan [DG:DG00840]
    D01973 Eletriptan hydrobromide (JAN/USAN)
  Frovatriptan [DG:DG00841]
    D04264 Frovatriptan succinate (USAN)
  Lasmiditan [DG:DG01332]
    D10424 Lasmiditan succinate (JAN/USAN)
  Naratriptan [DG:DG00837]
    D00674 Naratriptan hydrochloride (JAN/USP)
  Rizatriptan [DG:DG00838]
    D00675 Rizatriptan benzoate (JAN/USP)
  Sumatriptan [DG:DG00836]
    D00451 Sumatriptan (JAN/USP/INN)
    D00676 Sumatriptan succinate (JAN/USP)
  Zolmitriptan
    D00415 Zolmitriptan (JAN/USP/INN)
Antimigraine Agents, Other
  Propranolol [DG:DG00305]
    D00483 Propranolol hydrochloride (JP19/USP)
  Timolol [DG:DG00306]
    D00603 Timolol maleate (JP19/USP)
  Divalproex [DG:DG00849]
    D00304 Divalproex sodium (USP)
  Topiramate
    D00537 Topiramate (JAN/USP/INN)
  Valproic Acid [DG:DG00849]
    D00399 Valproic acid (USP)
    D00710 Valproate sodium (USAN)
  Caffeine/ Ergotamine Tartrate
    D07600 Ergotamine tartrate and anhydrous caffeine
  Naproxen Sodium/ Sumatriptan Succinate
    D11577 Sumatriptan and naproxen sodium
  Rizatriptan/ Meloxicam
    D13056 Meloxicam and rizatriptan benzoate

Antimyasthenic Agents
Efgartigimod Alfa
  D11876 Efgartigimod alfa (USAN/INN)
Efgartigimod Alfa/ Hyaluronidase
  D12684 Efgartigimod alfa and hyaluronidase
Guanidine
  D11626 Guanidine hydrochloride
Nipocalimab
  D11666 Nipocalimab (USAN)
Pyridostigmine [DG:DG00988]
  D00487 Pyridostigmine bromide (JP19/USP/INN)
Rozanolixizumab
  D12182 Rozanolixizumab (USAN/INN)

Antimycobacterials
Antituberculars
  Aminosalicylic Acid [DG:DG00638]
    D00162 Aminosalicylic acid (USP)
  Bedaquiline [DG:DG00644]
    D09873 Bedaquiline fumarate (JAN/USAN)
  Cycloserine
    D00877 Cycloserine (JP19/USP/INN)
  Ethambutol [DG:DG00643]
    D00878 Ethambutol hydrochloride (JP19/USP)
  Ethionamide
    D00591 Ethionamide (JP19/USP/INN)
  Isoniazid [DG:DG00642]
    D00346 Isoniazid (JP19/USP/INN)
    D02002 Isoniazid sodium methanesulfonate hydrate (JAN)
  Isoniazid/ Pyrazinamide/ Rifampin
    D10210 Rifampin, isoniazid and pyrazinamide
  Isoniazid/ Rifampin
    D11578 Rifampin and isoniazid
  Pretomanid
    D10722 Pretomanid (USAN/INN)
  Pyrazinamide
    D00144 Pyrazinamide (JP19/USP/INN)
  Rifampin [DG:DG00639]
    D00211 Rifampin (USP)
  Rifapentine
    D00879 Rifapentine (USAN/INN)
Antimycobacterials, Other
  Dapsone
    D00592 Dapsone (USP)
  Rifabutin
    D00424 Rifabutin (JAN/USP/INN)

Antineoplastics
Alkylating Agents
  Nitrogen Mustards [DG:DG01678]
    Bendamustine [DG:DG00678]
      D07085 Bendamustine hydrochloride (JAN/USAN)
      D11661 Bendamustine hydrochloride hydrate (JAN)
    Chlorambucil
      D00266 Chlorambucil (JAN/USP/INN)
    Ifosfamide
      D00343 Ifosfamide (JAN/USP/INN)
    Mechlorethamine [DG:DG00677]
      D04872 Mechlorethamine hydrochloride (USP)
    Melphalan [DG:DG00676]
      D08173 Melphalan hydrochloride
      D00369 Melphalan (JP19/USP/INN)
  Nitrosoureas [DG:DG01724]
    Carmustine
      D00254 Carmustine (JAN/USP/INN)
    Lomustine
      D00363 Lomustine (JAN/USP/INN)
    Streptozocin
      D05932 Streptozocin (JAN/USAN/INN)
  Alkylating Agents, Other
    Busulfan
      D00248 Busulfan (JP19/USP/INN)
    Carboplatin
      D01363 Carboplatin (JP19/USP/INN)
    Cisplatin
      D00275 Cisplatin (JP19/USP/INN)
    Cyclophosphamide [DG:DG00675]
      D00287 Cyclophosphamide (USP)
    Dacarbazine [DG:DG00680]
      D00288 Dacarbazine (JAN/USP/INN)
    Lurbinectedin
      D11644 Lurbinectedin (USAN/INN)
    Oxaliplatin
      D01790 Oxaliplatin (JP19/USP/INN)
    Procarbazine [DG:DG00706]
      D00478 Procarbazine hydrochloride (JP19/USP)
    Temozolomide
      D06067 Temozolomide (JP19/USAN/INN)
    Thiotepa
      D00583 Thiotepa (JAN/USP/INN)
    Trabectedin
      D06199 Trabectedin (JAN/USAN/INN)
    Treosulfan
      D07253 Treosulfan (JAN/USAN/INN)
Antiandrogens
  Abiraterone
    D09701 Abiraterone acetate (JAN/USP)
  Apalutamide
    D11040 Apalutamide (JAN/INN)
  Bicalutamide
    D00961 Bicalutamide (JP19/USP/INN)
  Darolutamide
    D11045 Darolutamide (JAN/USAN/INN)
  Enzalutamide
    D10218 Enzalutamide (JAN/USAN)
  Flutamide
    D00586 Flutamide (JP19/USP/INN)
  Nilutamide
    D00965 Nilutamide (USAN/INN)
Antiestrogens/Modifiers
  Estrogen Agonists/ Antagonists
    Elacestrant [DG:DG03078]
      D11672 Elacestrant hydrochloride (USAN)
    Fulvestrant
      D01161 Fulvestrant (JAN/USP/INN)
    Tamoxifen [DG:DG00734]
      D00966 Tamoxifen citrate (JP19/USP)
    Toremifene [DG:DG00735]
      D00967 Toremifene citrate (JAN/USAN)
  Estrogen Antagonist
    Estramustine [DG:DG00724]
      D06397 Estramustine phosphate sodium hydrate (JAN)
Antimetabolites
  Azacitidine
    D03021 Azacitidine (JAN/USAN/INN)
  Azathioprine [DG:DG00743]
    D00238 Azathioprine (JP19/USP/INN)
    D03033 Azathioprine sodium (USP)
  Capecitabine
    D01223 Capecitabine (JAN/USP/INN)
  Cladribine
    D01370 Cladribine (JAN/USP/INN)
  Clofarabine
    D03546 Clofarabine (JAN/USAN/INN)
  Cytarabine [DG:DG00686]
    D00168 Cytarabine (JP19/USP/INN)
    D03046 Cytarabine ocfosfate hydrate (JAN)
  Decitabine
    D03665 Decitabine (USAN/INN)
  Floxuridine
    D04197 Floxuridine (USP/INN)
  Fludarabine [DG:DG00685]
    D01907 Fludarabine phosphate (JAN/USP)
  Fluorouracil [DG:DG00687]
    D00584 Fluorouracil (JP19/USP/INN)
  Gemcitabine [DG:DG00688]
    D01155 Gemcitabine hydrochloride (JAN/USP)
  Mercaptopurine [DG:DG00683]
    D00161 Mercaptopurine (USP)
  Methotrexate [DG:DG00681]
    D00142 Methotrexate (JP19/USP/INN)
    D02115 Methotrexate sodium
  Nelarabine
    D05134 Nelarabine (JAN/USAN/INN)
  Pemetrexed [DG:DG00682]
    D07472 Pemetrexed (INN)
    D03828 Pemetrexed disodium (USAN)
    D06503 Pemetrexed sodium hydrate (JAN)
    D10596 Pemetrexed sodium hemipentahydrate (JAN)
    D13147 Pemetrexed dipotassium heptahydrate
  Pentostatin
    D00155 Pentostatin (JAN/USAN/INN)
  Pralatrexate
    D05589 Pralatrexate (JAN/USAN/INN)
  Thioguanine [DG:DG00684]
    D06109 Thioguanine (USP)
Aromatase Inhibitors
  Anastrozole
    D00960 Anastrozole (JP19/USP/INN)
  Exemestane
    D00963 Exemestane (JAN/USP/INN)
  Letrozole
    D00964 Letrozole (JAN/USP/INN)
Immunomodulatory Agents
  Imides
    Lenalidomide [DG:DG00744]
      D04687 Lenalidomide (JAN/USAN/INN)
      D09813 Lenalidomide hydrate (JAN)
    Pomalidomide
      D08976 Pomalidomide (JAN/USAN/INN)
    Thalidomide
      D00754 Thalidomide (JAN/USP/INN)
Molecular Target Inhibitors
  Anti-CD123 Antibodies
    Tagraxofusp
      D11358 Tagraxofusp (USAN/INN)
  Anti-CLDN18.2 Antibodies
    Zolbetuximab
      D11527 Zolbetuximab (USAN/INN)
  BCL-2 Inhibitors
    Venetoclax
      D10679 Venetoclax (JAN/USAN/INN)
  Bruton Tyrosine Kinase Inhibitors [DG:DG02022]
    Acalabrutinib
      D10893 Acalabrutinib (JAN/USAN/INN)
    Ibrutinib
      D10223 Ibrutinib (JAN/USAN)
    Pirtobrutinib
      D12050 Pirtobrutinib (JAN/USAN)
    Zanubrutinib
      D11422 Zanubrutinib (JAN/USAN/INN)
  Cyclin-dependent Kinase (CDK) Inhibitors [DG:DG03138]
    Abemaciclib
      D10688 Abemaciclib (JAN/USAN/INN)
    Palbociclib [DG:DG01831]
      D10372 Palbociclib (JAN/USAN)
    Ribociclib [DG:DG02084]
      D10979 Ribociclib succinate (USAN)
  Endothelial Growth Factor Inhibitors
    Mobocertinib [DG:DG03148]
      D11969 Mobocertinib succinate (JAN)
  Epidermal Growth Factor Receptor Inhibitors [DG:DG03162]
    Afatinib [DG:DG00717]
      D09733 Afatinib dimaleate (USAN)
    Dacomitinib [DG:DG01793]
      D10514 Dacomitinib (USAN)
    Erlotinib [DG:DG00711]
      D04023 Erlotinib hydrochloride (JAN/USAN)
    Gefitinib
      D01977 Gefitinib (JP19/USAN/INN)
    Lazertinib [DG:DG03205]
      D12245 Lazertinib mesylate (USAN)
    Osimertinib
      D10766 Osimertinib mesylate (USAN)
    Sunvozertinib
      D12506 Sunvozertinib (USAN/INN)
  EZH2 Inhibitors
    Tazemetostat [DG:DG03020]
      D11485 Tazemetostat hydrobromide (JAN/USAN)
  Fibroblast Growth Factor Receptor (FGFR) Inhibitors [DG:DG03208]
    Erdafitinib
      D10927 Erdafitinib (JAN/USAN/INN)
    Futibatinib
      D11725 Futibatinib (JAN/USAN/INN)
    Infigratinib [DG:DG03062]
      D11611 Infigratinib phosphate (USAN)
    Pemigatinib
      D11417 Pemigatinib (JAN/USAN/INN)
  Hedgehog Pathway Inhibitors
    Glasdegib [DG:DG02912]
      D11107 Glasdegib maleate (JAN)
    Sonidegib [DG:DG01854]
      D10729 Sonidegib phosphate (USAN)
    Vismodegib
      D09992 Vismodegib (USAN/INN)
  Histone Deacetylase (HDAC) Inhibitors
    Belinostat
      D08870 Belinostat (USAN/INN)
    Panobinostat [DG:DG01403]
      D10019 Panobinostat lactate (JAN)
    Romidepsin
      D06637 Romidepsin (JAN/USAN/INN)
    Vorinostat
      D06320 Vorinostat (JAN/USAN)
  IDH1 Enzyme Inhibitors
    Ivosidenib
      D11090 Ivosidenib (JAN/USAN/INN)
    Olutasidenib
      D12483 Olutasidenib (JAN/USAN/INN)
  IDH2 Enzyme Inhibitors
